Kinetic measurements of one enzymatic reaction
Mycobacterium tuberculosis: GTP diphosphokinase (EC 2.7.6.5), relA (P9WHG9). Source: Differential regulation of opposing RelMtb activities by the aminoacylation state of a tRNA.ribosome.mRNA.RelMtb complex (PMID 10995231).
  forward direction; cofactor Mg2+; rate law Michaelis-Menten; recombinant; pH 8, 30 °C; kcat 1.21 ± 0.16 s^-1, concentration(GTP) 0.01 to 0.015 M, concentration(unknown compound) 2e-07 M, kcat/Km(ATP) 620 M^-1 s^-1, Km(ATP) 0.00196 ± 0.00024 M
  forward direction; cofactor Mg2+; rate law Michaelis-Menten; recombinant; pH 8, 30 °C; Km(GTP) 0.00138 ± 0.00016 M, concentration(ATP) 0.01 to 0.015 M, concentration(unknown compound) 2e-07 M, kcat/Km(GTP) 880 M^-1 s^-1, kcat 1.21 ± 0.16 s^-1
  forward direction; cofactor Mn2+; rate law Michaelis-Menten; recombinant; pH 8, 30 °C; Km(GTP) 0.00127 ± 0.00014 M, concentration(ATP) 0.01 to 0.015 M, concentration(unknown compound) 2e-07 M, kcat 1.34 ± 0.19 s^-1, kcat/Km(GTP) 1050 M^-1 s^-1
  forward direction; cofactor Mn2+; rate law Michaelis-Menten; recombinant; pH 8, 30 °C; concentration(GTP) 0.01 to 0.015 M, kcat 1.34 ± 0.19 s^-1, Km(ATP) 0.00181 ± 0.00023 M, kcat/Km(ATP) 740 M^-1 s^-1, concentration(unknown compound) 2e-07 M
  forward direction; activated by tRNA; cofactor Mg2+; rate law Michaelis-Menten; recombinant; pH 8, 30 °C; concentration(GTP) 0.01 to 0.015 M, concentration(tRNA) 2e-07 to 1.5e-06 M, concentration(unknown compound) 2e-07 M, kcat 1.28 ± 0.18 s^-1, Km(ATP) 0.00108 ± 0.00013 M, kcat/Km(ATP) 1190 M^-1 s^-1
  forward direction; activated by tRNA; cofactor Mg2+; rate law Michaelis-Menten; recombinant; pH 8, 30 °C; concentration(tRNA) 2e-07 to 1.5e-06 M, Km(GTP) 0.00073 ± 0.00012 M, kcat/Km(GTP) 1750 M^-1 s^-1, concentration(unknown compound) 2e-07 M, concentration(ATP) 0.01 to 0.015 M, kcat 1.28 ± 0.18 s^-1
  forward direction; activated by tRNA; cofactor Mg2+; rate law Michaelis-Menten; recombinant; pH 8, 30 °C; concentration(ATP) 0.01 to 0.015 M, concentration(tRNA) 2e-07 to 1.5e-06 M, kcat/Km(GTP) 780 M^-1 s^-1, kcat 1.16 ± 0.17 s^-1, concentration(unknown compound) 2e-07 M, Km(GTP) 0.00148 ± 0.0002 M
  forward direction; activated by tRNA; cofactor Mg2+; rate law Michaelis-Menten; recombinant; pH 8, 30 °C; kcat/Km(ATP) 570 M^-1 s^-1, kcat 1.16 ± 0.17 s^-1, concentration(tRNA) 2e-07 to 1.5e-06 M, concentration(unknown compound) 2e-07 M, Km(ATP) 0.00203 ± 0.00026 M, concentration(GTP) 0.01 to 0.015 M
  forward direction; activated by tRNA, Ribosome, mRNA; cofactor Mg2+; rate law Michaelis-Menten; recombinant; pH 8, 30 °C; concentration(tRNA) 2e-07 to 1.5e-06 M, Km(GTP) 0.00031 ± 6e-05 M, concentration(mRNA) 2e-06 M, concentration(ATP) 0.01 to 0.015 M, kcat/Km(GTP) 7.961e+04 M^-1 s^-1, kcat 24.68 ± 2.87 s^-1, concentration(unknown compound) 2e-07 M, concentration(Ribosome) 1.5e-07 to 3e-07 M
  forward direction; activated by Ribosome, tRNA, mRNA; cofactor Mg2+; rate law Michaelis-Menten; recombinant; pH 8, 30 °C; concentration(Ribosome) 1.5e-07 to 3e-07 M, Km(ATP) 0.00045 ± 8e-05 M, concentration(unknown compound) 2e-07 M, concentration(mRNA) 2e-06 M, concentration(GTP) 0.01 to 0.015 M, kcat/Km(ATP) 5.484e+04 M^-1 s^-1, kcat 24.68 ± 2.87 s^-1, concentration(tRNA) 2e-07 to 1.5e-06 M
  forward direction; activated by mRNA, Ribosome, tRNA; cofactor Mg2+; rate law Michaelis-Menten; recombinant; pH 8, 30 °C; concentration(unknown compound) 2e-07 M, concentration(GTP) 0.01 to 0.015 M, Km(ATP) 0.00173 ± 0.00029 M, kcat/Km(ATP) 840 M^-1 s^-1, concentration(mRNA) 2e-06 M, concentration(Ribosome) 1.5e-07 to 3e-07 M, concentration(tRNA) 2e-07 to 1.5e-06 M, kcat 1.46 ± 0.24 s^-1
  forward direction; activated by tRNA, Ribosome, mRNA; cofactor Mg2+; rate law Michaelis-Menten; recombinant; pH 8, 30 °C; concentration(Ribosome) 1.5e-07 to 3e-07 M, Km(GTP) 0.0012 ± 0.00018 M, concentration(unknown compound) 2e-07 M, kcat 1.46 ± 0.24 s^-1, kcat/Km(GTP) 1220 M^-1 s^-1, concentration(tRNA) 2e-07 to 1.5e-06 M, concentration(mRNA) 2e-06 M, concentration(ATP) 0.01 to 0.015 M
Streptococcus equisimilis: GTP diphosphokinase (EC 2.7.6.5), relA (Q54089). Source: Intramolecular regulation of the opposing (p)ppGpp catalytic activities of Rel(Seq), the Rel/Spo enzyme from Streptococcus equisimilis (PMID 12003927).
  forward direction; cofactor Mg2+; recombinant; pH 9, 37 °C; specific enz. activity 2.833e-06 mol s^-1 g^-1, concentration(Mg2+) 0 to 0.015 M, Km(GTP) 0.002 M, concentration(GTP) 0 to 0.006 M, Km(ATP) 0.005 M, concentration(ATP) 0 to 0.008 M

Reaction: ATP + GTP <-> AMP + Guanosine 3'-diphosphate 5'-triphosphate (SABIO-RK)